TWSG1
Organism: Homo sapiens

Complexes listed under this subunit:
TWSG1 x2 [PDB; PDB:8bwd, PDB:8bwa]